MIR3927 (Homo sapiens): relations recorded in Comparative Toxicogenomics Database

MIR3927 is affected by sodium arsenite [PMID 34032870].